hp26695 (BioModels MODEL2404260001): Reactions with no subsystem (part 2 of 2)
Organism: an unnamed organism
183 reactions and 138 genes.

reaction | equation | compartment | EC | gene rule | PMID
NADPHQR | H+ + Menaquinone 6 + NADPH -> Menaquinol 6 + NADP+ | cytosol | 1.6.5.2 | HP0630 | -
FADOX | FADH2 + Menaquinone 6 -> FAD + Menaquinol 6 | cytosol | - | - | -
PPA: Inorganic diphosphatase | H2O + Diphosphate -> H+ + 2 Phosphate | cytosol | 3.6.1.1 | ppa | -
SPODM: Superoxide dismutase | 2 H+ + 2 Superoxide anion -> Hydrogen peroxide + O2 | cytosol | 1.15.1.1 | sodB | -
PABB | Chorismate + Ammonium -> 4-amino-4-deoxychorismate + H2O | cytosol | 2.6.1.85 | HP0293 | -
PPPGO: Protoporphyrinogen oxidase (aerobic) | Protoporphyrinogen IX + 1.5 O2 -> 3 H2O + Protoporphyrin | cytosol | 1.3.3.4 | HP0381 | -
THZSN | 1-deoxy-D-xylulose + L-Cysteine + L-Tyrosine -> 4-Hydroxy-benzyl alcohol + 4-Methyl-5-(2-hydroxyethyl)-thiazole + CO2 + H2O + 2 H+ + Ammonium + Pyruvate | cytosol | - | HP0814 | -
TRPS1: Tryptophan synthase (indoleglycerol phosphate) | C'-(3-Indolyl)-glycerol 3-phosphate + L-Serine -> Glyceraldehyde 3-phosphate + H2O + L-Tryptophan + H+ | cytosol | 4.2.1.20 | trpB and trpA | -
UAGDP2 | D-Glucosamine 1-phosphate + UTP C9H11N2O15P3 -> UDP-glucosamine + Diphosphate | cytosol | - | glmU | -
UAGPT3: UDP-N-acetylglucosamine-N-acetylmuramyl-(pentapeptide)pyrophosphoryl-undecaprenol N-acetylglucosamine transferase | UDP-N-acetyl-D-glucosamine + Undecaprenyl-diphospho-N-acetylmuramoyl-L-alanyl-D-glutamyl-meso-2,6-diaminopimeloyl-D-alanyl-D-alanine -> Undecaprenyl-diphospho-N-acetylmuramoyl-(N-acetylglucosamine)-L-ala-D-glu-meso-2,6-diaminopimeloyl-D-ala-D-ala + UDP C9H11N2O12P2 | cytosol | 2.4.1.227 | murG | -
RHCCE: S-ribosylhomocysteine cleavage enzyme | S-Ribosyl-L-homocysteine -> 4,5-dihydroxy-2,3-pentanedione + L-Homocysteine | cytosol | 4.4.1.21 | luxS | -
DHPTDCs: 4,5-dihydroxy-2,3-pentanedione cyclization (spontaneous) | 4,5-dihydroxy-2,3-pentanedione -> 4-hydroxy-5-methyl-3(2H)-furanone + H2O | cytosol | - | none (spontaneous) | -
CYSTS: Cystathionine beta synthase | L-Serine + L-Homocysteine -> H2O + L-Cystathionine | cytosol | 4.2.1.22 | cysM | -
S7PI: Sedoheptulose 7-phosphate isomerase | Sedoheptulose 7-phosphate -> D-Glycero-D-manno-heptose 7-phosphate | cytosol | 5.3.1.28 | gmhA | -
SADT2: Sulfate adenyltransferase | ATP C10H12N5O13P3 + GTP C10H12N5O14P3 + H2O + Sulfate -> Adenosine 5'-phosphosulfate + GDP C10H12N5O11P2 + Phosphate + Diphosphate + H+ | cytosol | 2.7.7.4 | - | -
PPK2: Polyphosphate kinase | Inorganic triphosphate + ADP C10H12N5O10P2 <-> ATP C10H12N5O13P3 + Diphosphate | cytosol | 2.7.4.1 | ppk | -
CYTDK1_1: Cytidine kinase (ATP) | ADP C10H12N5O10P2 + CMP + H+ <-> Cytidine + ATP C10H12N5O13P3 | cytosol | - | - | -
R09764: 3-deoxy-d-manno-octulosonic-acid transferase | KDO-lipid IV(A) HP + CMP-3-deoxy-D-manno-octulosonate -> KDO-lipid IV(A) HP + CMP + H+ | cytosol | 2.4.99.14 | HP0957 | -
ACS2: Acetyl-CoA synthase (propionate) | Propionate (n-C3:0) + ATP C10H12N5O13P3 + CoA <-> AMP + Propanoyl-CoA + Diphosphate + H+ | cytosol | 6.2.1.1, 6.2.1.17 | - | -
R08368: Nicotinamide-nucleotide amidase | Nicotinate D-ribonucleoside + Phosphate <-> Nicotinate + Alpha-D-Ribose 1-phosphate + H+ | cytosol | 2.4.2.1 | deoD | -
rxn47768: Malonyl-ACP methyl ester C-acyltransferase decarboxylating | Malonyl-[acyl-carrier protein] + Malonyl-ACP methyl ester -> 3-Ketoglutaryl-ACP methyl ester + Acyl carrier protein + CO2 | cytosol | - | HP0558 | -
KGLACPR: 3-Ketoglutaryl-ACP methyl ester reduction | H+ + NADPH + 3-Ketoglutaryl-ACP methyl ester -> 3-Hydroxyglutaryl-ACP methyl ester + NADP+ | cytosol | 1.1.1.100 | HP0561 | -
R10208: 3-Hydroxyglutaryl-ACP methyl ester hydro-lyase | 3-Hydroxyglutaryl-ACP methyl ester -> Enoylglutaryl-[acyl-carrier protein] methyl ester + H2O | cytosol | 4.2.1.- | fabZ | -
SERTRS2: Seryl-tRNA synthetase (selenocystein) | TRNA(SeCys) + ATP C10H12N5O13P3 + L-Serine -> L-Seryl-tRNA(Sec) + AMP + Diphosphate | cytosol | 6.1.1.11 | serS | -
LYSTRS: Lysyl-tRNA synthetase | TRNA(Lys) + ATP C10H12N5O13P3 + L-Lysine -> L-Lysine-tRNA (Lys) + AMP + Diphosphate + H+ | cytosol | 6.1.1.6 | lysS | -
DPDS: DNA protection during starvation | Fe2+ + Hydrogen peroxide + 2 H+ <-> Iron (Fe3+) + 2 H2O | cytosol | - | dps | -
PPTHpp: Phosphonate hydrogenase (periplasm) | Phosphonate + H2O -> 3 H+ + Phosphate | periplasm | - | - | -
DHNAS: 1,4-dihydroxy-6-naphthoate synthase | Cyclic de-hypoxanthine futalosine -> D-Glyceraldehyde + 1,4-Dihydroxy-2-naphthoate | cytosol | - | mqnD | -
OPHHX: 2-Octaprenylphenol hydroxylase | 2-Octaprenylphenol + 0.5 O2 -> 2-Octaprenyl-6-hydroxyphenol | cytosol | - | - | -
OMPHHX: 2-octaprenyl-6-methoxyphenol hydroxylase | 2-Octaprenyl-6-methoxyphenol + 0.5 O2 -> 2-Octaprenyl-6-methoxy-1,4-benzoquinol | cytosol | - | - | -
OMBZLM: 2-Octaprenyl-6-methoxy-benzoquinol methylase | 2-Octaprenyl-6-methoxy-1,4-benzoquinol + S-Adenosyl-L-methionine -> 2-Octaprenyl-3-methyl-6-methoxy- 1,4-benzoquinol + S-Adenosyl-L-homocysteine + H+ | cytosol | 2.1.1.201 | ubiE | -
AMPEP8: Aminopeptidase | Gly glu L + H2O -> L-Glutamate + Glycine | cytosol | - | HP0470 | -
AMPEP3: Aminopeptidase | Gly-Gln + H2O <-> L-Glutamine + Glycine | cytosol | 3.4.13.18 | HP0470 | -
AMPEP1: Aminopeptidase | Gly asn L + H2O <-> L-Asparagine + Glycine | cytosol | - | HP0470 | -
AMPEP13: Aminopeptidase | Ala L asp L + H2O -> L-Alanine + L-Aspartate | cytosol | 3.4.13.18 | HP0470 | -
AMPEP12: Aminopeptidase | Ala-Gln + H2O -> L-Alanine + L-Glutamine | cytosol | 3.4.13.18 | HP0470 | -
GLCP: Glycogen phosphorylase | Glycogen + Phosphate -> D-Glucose 1-phosphate | cytosol | 2.4.1.1 | - | -
PGMT: Phosphoglucomutase | D-Glucose 1-phosphate <-> D-Glucose 6-phosphate | cytosol | 5.4.2.2, 5.4.2.5 | - | -
G6PDH2r: Glucose 6-phosphate dehydrogenase | D-Glucose 6-phosphate + NADP+ -> 6-phospho-D-glucono-1,5-lactone + H+ + NADPH | cytosol | 1.1.1.363, 1.1.1.49 | zwf | -
ARABDI: L-fucose isomerase | D Arabinose <-> D-Ribulose | cytosol | 5.3.1.3 | - | -
5DGLCNR: 5-dehydro-D-gluconate reductase | 5-Dehydro-D-gluconate + H+ + NADPH <-> D-Gluconate + NADP+ | cytosol | 1.1.1.69 | - | -
DHAPT: Dihydroxyacetone phosphotransferase | Dihydroxyacetone + Phosphoenolpyruvate -> Dihydroxyacetone phosphate + Pyruvate | cytosol | 2.7.1.121 | - | -
R10817: psicose 3-epimerase | D-Psicose -> D-Fructose | cytosol | 5.1.3.30, 5.1.3.31 | - | -
HEX7: Hexokinase (D-fructose:ATP) | ATP C10H12N5O13P3 + D-Fructose -> ADP C10H12N5O10P2 + D-Fructose 6-phosphate + H+ | cytosol | 2.7.1.1, 2.7.1.4 | - | -
MLTG6: Maltodextrin glucosidase  dextrin | Dextrin + 2 H2O <-> 2 D-Glucose | cytosol | - | - | -
RBK: Ribokinase | ATP C10H12N5O13P3 + D-Ribose -> ADP C10H12N5O10P2 + H+ + Alpha-D-Ribose 5-phosphate | cytosol | 2.7.1.15 | - | -
rxn40985: 4-hydroxy-2-methylquinoline synthase | anthraniloyl-CoA + 2 Malonyl CoA + 2 H+ <-> 2-methyl-4-hydroxyquinoline + 3 CO2 + 3 CoA | cytosol | - | acpP | -
PRDX: Peroxidase (multiple substrates) | Hydrogen peroxide + Methanol -> Formaldehyde + 2 H2O | cytosol | 1.11.1.21, 1.11.1.6, 1.11.1.7 | HP0485 or katA | -
R10209: Queuine tRNA-ribosyltransferase | tRNA guanine + 7-aminomethyl-7-deazaguanine -> tRNA 7-aminomethyl-7-carbaguanine + Guanine | cytosol | 2.4.2.29 | tgt | -
HIBDkt: 3-hydroxyisobutyrate dehydrogenase | 3-Hydroxy-2-methylpropanoate + NAD+ -> (S)-Methylmalonate semialdehyde + NADH + H+ | cytosol | 1.1.1.31 | - | -
R09597: L-lysine:[tRNA(Ile2)]-cytidine34 ligase | [tRNA(Ile2)]-cytidine34 + ATP C10H12N5O13P3 + L-Lysine -> [tRNA(Ile2)]-lysidine34 + AMP + H2O + Diphosphate | cytosol | 6.3.4.19 | tilS | -
R10652: Ribosomal protein S12 methylthiotransferase | [Ribosomal protein S12]-L-aspartate + Sulfur donor + 2 S-Adenosyl-L-methionine -> 5'-Deoxyadenosine + [Ribosomal protein S12]-3-methylthioaspartate + S-Adenosyl-L-homocysteine + L-Methionine | cytosol | 2.8.4.4 | rimO | -
rxn45425: GTP 3',8'-cyclase | S-Adenosyl-L-methionine + 2 GTP C10H12N5O14P3 -> (8S)-3',8-cyclo-7,8-dihydroguanosine 5'-triphosphate + 5'-Deoxyadenosine + L-Methionine | cytosol | 4.1.99.22 | moaA | -
R00597: tRNA guanine N1-methyltransferase | S-Adenosyl-L-methionine + tRNA guanine -> tRNA containing N1-methylguanine + S-Adenosyl-L-homocysteine | cytosol | - | trmD | -
R05837: 4-hydroxythreonine-4-phosphate dehydrogenase | O-Phospho-4-hydroxy-L-threonine + NAD+ -> NADH + 3-Amino-2-oxopropyl phosphate + CO2 | cytosol | 1.1.1.262 | pdxA | -
NADHXE: NADHX epimerase | (R)-NADHX -> Adenosine 5'-(3-{5-[(2S)-5-carbamoyl-2-hydroxy-3,4-dihydropyridin-1-yl]-5-deoxy-?-D-ribofuranosyl} dihydrogen diphosphate) | cytosol | 5.1.99.6 | nnr | -
NADHXD: NADHX dehydratase | Adenosine 5'-(3-{5-[(2S)-5-carbamoyl-2-hydroxy-3,4-dihydropyridin-1-yl]-5-deoxy-?-D-ribofuranosyl} dihydrogen diphosphate) + ADP C10H12N5O10P2 -> NADH + AMP + 2 H+ + Phosphate | cytosol | 4.2.1.136 | nnr | -
rxn11015: CLPNS_HP | 2 Phosphatidylglycerol Hp specific <-> Glycerol + Cardiolipin (Hpylori) | periplasm | - | - | -
CLPNS2_HP: CLPNsantas HP | Phosphatidylethanolamine Hp specific + Phosphatidylglycerol Hp specific <-> Ethanolamine + Cardiolipin (Hpylori) | periplasm | - | HP0190 | -
ATHRDHr: L-allo-threonine dehydrogenase | L-Allo-threonine + NADP+ -> L-2-Amino-3-oxobutanoate + NADPH + H+ | cytosol | 1.1.1.381 | HP0357 | -
AOBUTDs: L-2-amino-3-oxobutanoate decarboxylation (spontaneous) | L-2-Amino-3-oxobutanoate + H+ <-> Aminoacetone + CO2 | cytosol | 1.1.1.381 | HP0357 | -
NTP1: Nucleoside-triphosphatase (ATP) | ATP C10H12N5O13P3 + H2O -> ADP C10H12N5O10P2 + H+ + Phosphate | cytosol | 3.6.1.15, 3.6.1.3, 3.6.1.5, 3.6.1.8, 3.6.3.1, 3.6.3.10, 3.6.3.11, 3.6.3.12, 3.6.3.14, 3.6.3.15, 3.6.3.16, 3.6.3.17, 3.6.3.18, 3.6.3.19, 3.6.3.2, 3.6.3.20, 3.6.3.21, 3.6.3.22, 3.6.3.23, 3.6.3.24, 3.6.3.25, 3.6.3.26, 3.6.3.27, 3.6.3.28, 3.6.3.29, 3.6.3.3, 3.6.3.30, 3.6.3.31, 3.6.3.32, 3.6.3.33, 3.6.3.34, 3.6.3.35, 3.6.3.36, 3.6.3.37, 3.6.3.38, 3.6.3.39, 3.6.3.4, 3.6.3.40, 3.6.3.41, 3.6.3.42, 3.6.3.43, 3.6.3.44, 3.6.3.46, 3.6.3.47, 3.6.3.48, 3.6.3.49, 3.6.3.5, 3.6.3.50, 3.6.3.51, 3.6.3.52, 3.6.3.53, 3.6.3.54, 3.6.3.55, 3.6.3.6, 3.6.3.7, 3.6.3.8, 3.6.3.9, 3.6.4.1, 3.6.4.10, 3.6.4.11, 3.6.4.12, 3.6.4.13, 3.6.4.2, 3.6.4.3, 3.6.4.4, 3.6.4.5, 3.6.4.6, 3.6.4.7, 3.6.4.8, 3.6.4.9 | surE or HP1553 | -
CXSAMS: Carboxy-S-adenosyl-L-methionine synthase | S-Adenosyl-L-methionine + Prephenate -> Carboxy-S-adenosyl-L-methionine + Phenylpyruvate + H2O | cytosol | - | cmoA | -
rxn44344: S-adenosyl-L-methionine hydrolase | S-Adenosyl-L-methionine + H2O -> Adenosine + H+ + L-Methionine | cytosol | 3.13.1.8 | - | -
NTPP7: Nucleoside triphosphate pyrophosphorylase (dttp) | H2O + DTTP C10H13N2O14P3 -> Diphosphate + 2 H+ + DTMP | cytosol | 3.6.1.- | HP1240 | -
ACPS1: Acyl-carrier protein synthase | Apoprotein + CoA -> Acyl carrier protein + Adenosine 3',5'-bisphosphate | cytosol | 2.7.8.7 | acpS | -
AMPEP4: Aminopeptidase | L-alanylglycine + H2O -> L-Alanine + Glycine | cytosol | - | HP0470 | -
AKO | 2-Oxoglutarate + FAD + H2O -> CO2 + FADH2 + Succinate | cytosol | - | - | -
PPPGO3: Protoporphyrinogen oxidase (anaerobic) | 3 Fumarate + Protoporphyrinogen IX -> Protoporphyrin + 3 Succinate | cytosol | 1.3.3.4 | HP1484 | -
ALAALAD: D-alanine-D-alanine dipeptidase | D-Alanyl-D-alanine + H2O -> 2 D-Alanine | cytosol | 3.4.13.22, 3.4.17.14 | HP1556 or HP1565 | -
DAAD: D-Amino acid dehydrogenase | D-Alanine + FAD + H2O -> FADH2 + Pyruvate + Ammonium | cytosol | 1.4.99.1 | dadA | -
ATPM: ATP maintenance requirement | ATP C10H12N5O13P3 + H2O -> ADP C10H12N5O10P2 + H+ + Phosphate | cytosol | 3.6.1.15, 3.6.1.3, 3.6.1.5 | - | -
NODOx: Nitric oxide dioxygenase | NADH + 2 Nitric oxide + 2 O2 -> H+ + NAD+ + 2 Nitrate | cytosol | 1.14.12.17 | - | -
NTRARz | Nitrate + Reduced thioredoxin + H+ -> Nitrite + Oxidized thioredoxin + H2O | cytosol | - | ahpC | -
PMTSS: Peptide-methionine thioredoxin-disulfide S-oxidoreductase | Peptide-L-methionine + Oxidized thioredoxin + H2O <-> Peptide-L-methionine R-S-oxide + Reduced thioredoxin | cytosol | 1.8.4.11 | msrAB | -
ORNDC: Ornithine Decarboxylase | H+ + Ornithine -> CO2 + Putrescine | cytosol | 4.1.1.17 | - | -
UM3PL: UDP-N-acetylmuramate:L-alanyl-gamma-D-glutamyl-meso-diaminopimelate ligase | L-alanine-D-glutamate-meso-2,6-diaminoheptanedioate + ATP C10H12N5O13P3 + UDP-N-acetylmuramate -> ADP C10H12N5O10P2 + H+ + Phosphate + UDP-N-acetylmuramoyl-L-alanyl-D-gamma-glutamyl-meso-2,6-diaminopimelate | cytosol | - | - | -
DXYLK: 1-Deoxy-D-xylulose kinase | ATP C10H12N5O13P3 + 1-deoxy-D-xylulose -> ADP C10H12N5O10P2 + 1-deoxy-D-xylulose 5-phosphate + H+ | cytosol | 2.7.1 | - | -
MACPD: Malonyl-ACP decarboxylase | Malonyl-[acyl-carrier protein] <-> Acetyl-ACP + CO2 | cytosol | 4.1.1.87 | - | -
DHPS: Dihydropteroate synthase | 2 Amino 4 hydroxy 6 hydroxymethyl 7 8 dihydropteridine + 4-Aminobenzoate -> Dihydropteroate + H2O | cytosol | - | HP1232 | -
OOR3r: 2-oxoglutarate synthase (rev) | Oxidized ferredoxin + 2-Oxoglutarate + CoA -> Reduced ferredoxin + CO2 + Succinyl-CoA + H+ | cytosol | 1.2.7.3 | HP0588 and HP0589 and HP0590 and HP0591 | -
FRDO | Reduced ferredoxin + NADP+ + H+ -> Oxidized ferredoxin + NADPH | cytosol | 1.18.1.2 | - | -
OXGDC2: 2-oxoglutarate decarboxylase | Thiamine diphosphate + 2-Oxoglutarate + H+ -> Succinate semialdehyde-thiamin diphosphate anion + CO2 | cytosol | 4.1.1.71 | - | -
SHCHCS2: 2-succinyl-6-hydroxy-2,4-cyclohexadiene 1-carboxylate synthase | Isochorismate + Succinate semialdehyde-thiamin diphosphate anion -> 2-Succinyl-6-hydroxy-2,4-cyclohexadiene-1-carboxylate + Pyruvate + Thiamine diphosphate | cytosol | - | - | -
RBFSa: Riboflavin synthase | 4-(1-D-Ribitylamino)-5-aminouracil + 3,4-dihydroxy-2-butanone 4-phosphate -> 6,7-Dimethyl-8-(1-D-ribityl)lumazine + 2 H2O + Phosphate + H+ | cytosol | 2.5.1.9 | ribH or HP1574 | -
RBFSb: Riboflavin synthase | 2 6,7-Dimethyl-8-(1-D-ribityl)lumazine + H+ -> 4-(1-D-Ribitylamino)-5-aminouracil + Riboflavin C17H20N4O6 | cytosol | 2.5.1.9 | ribH or HP1574 | -
MOCOS: Molybdenum cofactor synthase | Adenylated molybdopterin + H+ + Molybdate -> Molybdenum cofactor + AMP + H2O | cytosol | 2.10.1.1 | HP0172 | -
MOGDS: Molybdopterin guanine dinucleotide synthase | GTP C10H12N5O14P3 + Molybdenum cofactor -> Molybdopterin guanine dinucleotide + Diphosphate | cytosol | 2.7.7.77 | mobA | -
MPTAT: Molybdopterin adenylyltransferase | Molybdopterin + ATP C10H12N5O13P3 -> Adenylated molybdopterin + Diphosphate | cytosol | 2.7.7.75 | mog | -
rxn24830: Molybdopterin synthase | Cyclic pyranopterin monophosphate + 2 MoaD Protein with thiocarboxylate -> 2 MoaD Protein with carboxylate + 4 H+ + Molybdopterin | cytosol | 2.8.1.12 | moaE | -
MPTSS: Molybdopterin synthase sulfurylase | ATP C10H12N5O13P3 + MoaD Protein with carboxylate -> MoaD Protein with bound AMP + Diphosphate | cytosol | 2.7.7.75 | mog | -
MOADSUx: MoaD sulfuration (nadh, assumed) | MoaD Protein with bound AMP + IscS with bound sulfur + NADH -> AMP + IscS sulfur acceptor protein + MoaD Protein with thiocarboxylate + NAD+ | cytosol | 2.8.1.12 | moaE and HP0801 | -
ICYSDS: ISC Cysteine desulfuration | IscS sulfur acceptor protein + L-Cysteine -> IscS with bound sulfur + L-Alanine | cytosol | 2.8.1.7 | iscS and HP0221 | -